butyl phosphorotrithioate
Sarcoptes scabiei, Comparative Toxicogenomics Database, MeSH C006863

Effects on cell and tissue processes:
- butyl phosphorotrithioate results in decreased hydrolase activity, acting on ester bonds (PMID 19125173)
- [butyl phosphorotrithioate results in decreased hydrolase activity, acting on ester bonds] which results in increased susceptibility to Permethrin (PMID 19125173)
- butyl phosphorotrithioate affects response to pyrethroid (PMID 19125173)
